Reaction: H2O + Trehalose 6-phosphate <-> D-Glucose 6-phosphate + D-Glucose (SABIO-RK)

Klebsiella pneumoniae: maltose-6'-phosphate glucosidase (EC 3.2.1.122).
  - Trehalose 6-phosphate + H2O => D-Glucose 6-phosphate + D-Glucose; recombinant; pH 7.5; concentration(Mn2+) 0.001 M, concentration(unknown compound) 0.045 mg/ml, Km(Trehalose 6-phosphate) 0.00116 ± 0.0003 M, Vmax 5.167e-06 ± 5e-07 mol s^-1 g^-1, concentration(NAD+) 0.001 M, concentration(Trehalose 6-phosphate) 0.0002 to 0.004 M